Kinetic measurements of one enzymatic reaction
Bacillus cereus: beta-lactamase (EC 3.5.2.6).
  - forward direction; rate law Michaelis-Menten; recombinant; pH 7, 20 °C; kcat/Km(6-Aminopenicillanate) 1.42e+05 ± 1.82e+04 M^-1 s^-1, kcat 227.4 ± 8.2 s^-1, Km(6-Aminopenicillanate) 0.001604 ± 0.000148 M
  - forward direction; rate law Michaelis-Menten; recombinant; pH 7, 20 °C; Km(6-Aminopenicillanate) 0.0016 M, kcat/Km(6-Aminopenicillanate) 1.7e+05 M^-1 s^-1, kcat 260 s^-1
Bacillus cereus: beta-lactamase (EC 3.5.2.6), blaY (P00809). Source: Site-directed mutagenesis of beta-lactamase I. Single and double mutants of Glu-166 and Lys-73 (PMID 1980064).
  - forward direction
  values for mutant K73R, E166D, pH 7.0, 20.0 °C: Km(6-Aminopenicillanate) 0.00016 M, kcat(6-Aminopenicillanate) 0.001 s^-1, kcat/Km(6-Aminopenicillanate) 6 M^-1 s^-1
  values for mutant E166D, pH 7.0, 20.0 °C: Km(6-Aminopenicillanate) 0.00081 M, kcat(6-Aminopenicillanate) 1.8 s^-1, kcat/Km(6-Aminopenicillanate) 2200 M^-1 s^-1
  values for mutant K73R, pH 7.0, 20.0 °C: Km(6-Aminopenicillanate) 0.00012 M, kcat(6-Aminopenicillanate) 0.049 s^-1, kcat/Km(6-Aminopenicillanate) 400 M^-1 s^-1
  values for wildtype, pH 7.0, 20.0 °C: Km(6-Aminopenicillanate) 0.0016 M, kcat(6-Aminopenicillanate) 260 s^-1, kcat/Km(6-Aminopenicillanate) 1.7e+05 M^-1 s^-1
Escherichia coli: beta-lactamase (EC 3.5.2.6), bla (P62593). Source: Substitution of Asp for Asn at position 132 in the active site of TEM beta-lactamase. Activity toward different substrates and effects of neighboring residues (PMID 7822310).
  - forward direction; rate law Michaelis-Menten; pH 7, 30 °C; kcat 659.4 s^-1, concentration(6-Aminopenicillanate) 0.00175 M, kcat/Km(6-Aminopenicillanate) 1.9e+06 M^-1 s^-1, Km(6-Aminopenicillanate) 0.00035 M
  - forward direction

Reaction: H2O + 6-Aminopenicillanate <-> Substituted beta-amino acid (SABIO-RK)